Caption: Feedback mechanism of neurovascular coupling controls vasodilation of cerebral blood vessels through neuronal and glial metabolism. Glucose and oxygen (O2) demand during neuronal activation generates signaling molecules such as CO2, nitric oxide (NO) and increased extracellular K+ which dilate cerebral blood vessels. Glucose and oxygen (O2) demand during glial activation due to glutamate transmitter uptake lead to increased extracellular Na+. Increased anaerobic metabolism in glia also lead to higher extracellular lactate. Increased extracellular acidification, combined with higher intracellular Na+ and extracellular K+, dilate cerebral blood vessels. Feedforward mechanism of neurovascular coupling controls vasodilation of cerebral blood vessels through neurotransmitter signaling. During neuronal activity activation of N-methyl-D-aspartate receptors (NMDARs) lead to increased intracellular Ca2+ levels. This leads to activation of neuronal nitric oxide synthase (nNOS) and phospholipase A2pathway to produce arachidonic acid (AA) and prostaglandins (PG) which lead to vasodilation of cerebral blood vessels. Glial activation by metabotropic glutamate receptors (mGLURs) increase Ca2+ concentration in the end feet of astrocytes lining blood vessels. Increased end feet Ca2+ activates phospholipase A2pathway to produce AA, epoxyeicosatrienoic acids (EET) via P450 epoxygenase and PG, which dilate blood vessels. Additionally increased end feet Ca2+ in astrocytes can activate Ca2+ gated K+ channels; gk(Ca), releasing K+ which dilates blood vessels. The feedback and feedforward mechanisms are unified by intracellular Ca2+ signals and the mitochondrial Ca2+ uptake process.
Paper: Mitochondrial calcium homeostasis: Implications for neurovascular and neurometabolic coupling. Sridhar S Kannurpatti. J Cereb Blood Flow Metab. 2017 Feb;37(2):381-395. PMC5381466, F4
Pathway figure: Feedback mechanism of neurovascular coupling controls vasodilation of cerebral blood vessels through neuronal and glial metabolism
